MNXR167560: reaction in the MetaNetX namespace

Reaction: (2E)-nonenoyl-CoA (MNXM1101923) + H2O2 (MNXM732620) = nonanoyl-CoA (MNXM1104669) + O2 (MNXM735438)
Mass and charge balanced.
Compounds:
- (2E)-nonenoyl-CoA (MNXM1101923; chebi:76292), C30H46N7O17P3S, charge -4, SMILES CCCCCC/C=C/C(=O)SCCNC(=O)CCNC(=O)[C@H](O)C(C)(C)COP(=O)([O-])OP(=O)([O-])OC[C@H]1O[C@@H](N2C=NC3=C2N=CN=C3N)[C@H](O)[C@@H]1OP(=O)([O-])[O-]
- H2O2 (MNXM732620; chebi:16240), H2O2, charge 0, SMILES [H]OO[H]
- nonanoyl-CoA (MNXM1104669; chebi:76291), C30H48N7O17P3S, charge -4, SMILES CCCCCCCCC(=O)SCCNC(=O)CCNC(=O)[C@H](O)C(C)(C)COP(=O)([O-])OP(=O)([O-])OC[C@H]1O[C@@H](N2C=NC3=C2N=CN=C3N)[C@H](O)[C@@H]1OP(=O)([O-])[O-]
- O2 (MNXM735438; chebi:15379), O2, charge 0, SMILES O=O

The same reaction in each source database:
- Rhea 38987: nonanoyl-CoA + O2 = (2E)-nonenoyl-CoA + H2O2
